Organism: Saccharomyces cerevisiae S288C

## Subunits
Ribonucleoside-diphosphate reductase large chain 1 (RNR1, UniProt P21524), EC 1.17.4.1. Provides the precursors necessary for DNA synthesis. Catalyzes the biosynthesis of deoxyribonucleotides from the corresponding ribonucleotides.
Ribonucleoside-diphosphate reductase small chain 2 (RNR4, UniProt P49723), EC 1.17.4.1. Provides the precursors necessary for DNA synthesis. Catalyzes the biosynthesis of deoxyribonucleotides from the corresponding ribonucleotides. RNR4 is required for proper folding of RNR2 and assembly with the large subunits.

## Reactions catalysed
Uridine 5'-diphosphate + a reduced NrdH glutaredoxin-like protein => Water + an oxidized NrdH glutaredoxin-like protein + dUDP
dADP + Thioredoxin Disulfide  + Water <=> Adenosine diphosphate + Thioredoxin
dGDP + Thioredoxin Disulfide  + Water <=> Guanosine diphosphate + Thioredoxin

Enzyme or complex: Ribonucleoside-diphosphate reductase 1